Target: CD5
Organism: Homo sapiens
Identifier: P06127
Protein name: T-cell surface glycoprotein CD5

Regulation collected from pathway and interaction resources:
1. FYN (Tyrosine-protein kinase Fyn) activates CD5 [HPRD, HPRD-phos, PhosphoPoint, PhosphoSite, SIGNOR, Wang, iPTMnet, phosphoELM; PMID 11298344, 15144186, 12522270, 15659558, 11751967, 26363459]
2. CD72 (B-cell differentiation antigen CD72) acts on CD5 [HINT, HPRD, ICELLNET, SPIKE; PMID 1711157, 8806810, 24950378, 8757302, 17145710]
3. LCK (Tyrosine-protein kinase Lck) activates CD5 [DIP, HPRD, HPRD-phos, PhosphoNetworks, PhosphoPoint, PhosphoSite, SIGNOR, Wang, iPTMnet, phosphoELM; PMID 7513045, 11298344, 15144186, 12522270, 15659558]
4. CAMK2D (Calcium/calmodulin-dependent protein kinase type II subunit delta) acts on CD5 [HPRD, PhosphoPoint; PMID 9692886]
5. CD5L (CD5 antigen-like) acts on CD5 [CellTalkDB, Cellinker, EMBRACE, Fantom5, Ramilowski2015, STRING, connectomeDB2020, iTALK; PMID 9723705]
6. CSNK2A1 (Casein kinase II subunit alpha) activates CD5 [HPRD, HPRD-phos, PhosphoNetworks, PhosphoPoint, PhosphoSite, RLIMS-P, SIGNOR, iPTMnet, phosphoELM; PMID 9834084]
7. CSNK2A2 (Casein kinase II subunit alpha') acts on CD5 [HPRD, PhosphoPoint, PhosphoSite, phosphoELM; PMID 9834084]
8. PRKCA (Protein kinase C alpha type) activates CD5 [HPRD, PhosphoNetworks, PhosphoPoint, PhosphoSite, SIGNOR, iPTMnet, phosphoELM; PMID 11123317]
9. PRKCB (Protein kinase C beta type) acts on CD5 [HPRD, PhosphoPoint, PhosphoSite, SIGNOR, iPTMnet, phosphoELM; PMID 11123317]
10. PRKCG (Protein kinase C gamma type) activates CD5 [HPRD, PhosphoPoint, PhosphoSite, SIGNOR, iPTMnet, phosphoELM; PMID 11123317]
11. ZAP70 (Tyrosine-protein kinase ZAP-70) acts on CD5 [HPRD, NetPath, PhosphoPoint, SPIKE, Wang; PMID 9378960]
12. FOXP3 (Forkhead box protein P3) regulates transcription of CD5 [HTRIdb; PMID 20554955]
13. TCF3 (Transcription factor E2-alpha) represses transcription of CD5 [ExTRI, GEREDB, Pavlidis2021; PMID 15001710]
14. Transcription factors without a cited paper, each regulates transcription of CD5: ETS1 [PAZAR, RegNetwork, TRED, DoRothEA confidence A]
15. Small molecules without a cited paper, each acts on CD5: 457193 [CancerDrugsDB]
16. Phosphorylation at Thr434 by PRKCA [HPRD, KEA, PhosphoSite, SIGNOR, phosphoELM; PMID 11123317]; PRKCB [HPRD, KEA, PhosphoSite, SIGNOR, phosphoELM; PMID 11123317]; PRKCG [HPRD, KEA, PhosphoSite, SIGNOR, phosphoELM; PMID 11123317]
17. Phosphorylation at Thr436 by PRKCA [HPRD, KEA, PhosphoNetworks, PhosphoSite, SIGNOR, phosphoELM; PMID 11123317]; PRKCB [HPRD, KEA, PhosphoSite, SIGNOR, phosphoELM; PMID 11123317]; PRKCG [HPRD, KEA, PhosphoSite, SIGNOR, phosphoELM; PMID 11123317]
18. Phosphorylation at Tyr453 by LCK [HPRD, KEA, PhosphoNetworks, PhosphoSite, SIGNOR, phosphoELM; PMID 11298344, 15144186, 12522270, 15659558]; FYN [HPRD, KEA, PhosphoSite, SIGNOR, phosphoELM; PMID 11298344, 15144186, 12522270, 15659558]
19. Phosphorylation at Ser482 by CSNK2A1 [HPRD, KEA, PhosphoSite, SIGNOR, phosphoELM; PMID 9834084]; CSNK2A2 [HPRD, KEA, PhosphoSite, phosphoELM; PMID 9834084]
20. Phosphorylation at Ser483 by CSNK2A1 [HPRD, KEA, PhosphoNetworks, PhosphoSite, SIGNOR, phosphoELM; PMID 9834084]; CSNK2A2 [HPRD, KEA, PhosphoSite, phosphoELM; PMID 9834084]
21. Phosphorylation at Ser485 by CSNK2A1 [HPRD, KEA, PhosphoNetworks, PhosphoSite, RLIMS-P, SIGNOR, phosphoELM; PMID 9834084]; CSNK2A2 [HPRD, KEA, PhosphoSite, phosphoELM; PMID 9834084]
22. Phosphorylation at Tyr487 by LCK [HPRD, KEA, PhosphoNetworks, PhosphoSite, SIGNOR, phosphoELM; PMID 11298344]; FYN [HPRD, KEA, PhosphoSite, SIGNOR, phosphoELM; PMID 11298344]
23. Binding partners, no direction known: CBL [BioGRID, HPRD; PMID 23376399, 9603468]; CD5 [HINT, NetPath; PMID 17322294, 10082557, 10540344, 7512031, 9378960]; CD79A [HPRD, NetPath, Wang; PMID 7512031]; CD79B [HPRD, NetPath, Wang; PMID 7512031]; HNRNPU [DIP, HPRD; PMID 9079809]; PIK3R1 [HPRD, Lit-BM-17; PMID 9079809]; PTPN6 [HPRD, NetPath, SPIKE, Wang; PMID 10082557, 10540344]

Intercellular roles and location: adhesion, cell adhesion, cell surface, extracellular, intracellular, plasma membrane, plasma membrane transmembrane, receptor, transmembrane, transmembrane predicted
NetPath pathways: B cell receptor (BCR); T Cell Receptor (TCR)